Transcription factor: IRF3 (interferon regulatory factor 3)
Species: Homo sapiens
Database: CollecTRI
Content: signed transcription factor to target gene interactions collected from curated and text-mined resources

Activated targets (29):
- IL27 (interleukin 27): CytReg, ExTRI; PMID 17548596, 20083668
- ISG15 (ISG15 ubiquitin like modifier): ExTRI, GOA, NTNU curated; PMID 12604599, 19367472, 8524823, 9446577
- IFNA2 (interferon alpha 2): CytReg; PMID 10692430, 10938111, 11473119, 12821121, 19349300, 24185615
- IFNA14 (interferon alpha 14): CytReg; PMID 11303025, 19349300
- IL15 (interleukin 15): CytReg, ExTRI; PMID 10906187, 12821121, 15345588
- IL12A (interleukin 12A): CytReg, ExTRI; PMID 16219795, 16824573, 19164128
- SOCS2 (suppressor of cytokine signaling 2): ExTRI, SIGNOR, TRRUST; PMID 19779605, 22291912
- IFIT2 (interferon induced protein with tetratricopeptide repeats 2): ExTRI, GEREDB; PMID 11355893, 12829834, 18272581
- IFNG (interferon gamma): GOA; PMID 9660935
- MAVS (mitochondrial antiviral signaling protein): TRRUST; PMID 18207245
- IFNA4 (interferon alpha 4): CytReg, ExTRI; PMID 10692430, 11846978, 11884139, 12242290, 12821121, 16380379, 17785777, 9446577, 9707562, 9786932
- IFNL3 (interferon lambda 3): CytReg, ExTRI; PMID 10200596, 17785777
- IL23A (interleukin 23 subunit alpha): CytReg, ExTRI, NTNU curated; PMID 18802055, 22127978
- USP18 (ubiquitin specific peptidase 18): ExTRI, NTNU curated; PMID 11854279
- IFNA7 (interferon alpha 7): CytReg; PMID 12821121, 19349300
- CCL2 (C-C motif chemokine ligand 2): CytReg, ExTRI, TRRUST; PMID 20483755
- IRF7 (interferon regulatory factor 7): GEREDB, TRRUST; PMID 15367631, 15664995, 20483755
- CCL5 (C-C motif chemokine ligand 5): CytReg, ExTRI, TRRUST; PMID 10385645, 10799898, 10938111, 11413310, 11991981, 12388374, 12917470, 17652396, 18851954, 20483755, 23711858, 9891032
- GPR146 (G protein-coupled receptor 146): Pavlidis2021; PMID 28464285
- IFIT1 (interferon induced protein with tetratricopeptide repeats 1): ExTRI, GEREDB; PMID 11991981, 12829834, 18272581
- ABCC2 (ATP binding cassette subfamily C member 2): ExTRI, GEREDB, SIGNOR, TRRUST; PMID 15185298
- TNF (tumor necrosis factor): CytReg, ExTRI; PMID 18713975
- IFNA1 (interferon alpha 1): CytReg, ExTRI, TRRUST; PMID 10048763, 10692430, 10933732, 10938111, 11162841, 11303025, 11473119, 12242290, 12821121, 15331713, 15741273, 16641293 and 13 more
- CXCL8 (C-X-C motif chemokine ligand 8): CytReg, ExTRI; PMID 17035306, 20483755
- CXCL10 (C-X-C motif chemokine ligand 10): CytReg, ExTRI, GEREDB, TRRUST; PMID 12821121, 16253303, 16490936, 18691624, 19541850, 20483755, 23405030, 24257594
- IFNA5 (interferon alpha 5): CytReg, ExTRI; PMID 12242290, 18851954, 19349300, 20638368
- IFNL1 (interferon lambda 1): CytReg, TRRUST; PMID 17785777, 19570999, 23405030
- CCL19 (C-C motif chemokine ligand 19): CytReg, ExTRI, NTNU curated; PMID 17182562
- PMAIP1 (phorbol-12-myristate-13-acetate-induced protein 1): NTNU curated; PMID 21816905

Repressed targets (4):
- IFNB1 (interferon beta 1): CytReg, DoRothEA-A, ExTRI, GEREDB, NTNU curated, SIGNOR, TRRUST; PMID 10692430, 10848607, 10938111, 11222729, 11303025, 11846976, 12077266, 12604599, 12821121, 12829834, 12885884, 15699120 and 71 more
- CDKN1A (cyclin dependent kinase inhibitor 1A): ExTRI, NTNU curated; PMID 19129183, 21133648
- PURA (purine rich element binding protein A): TFactS, TRRUST; PMID 21062477
- CCL3 (C-C motif chemokine ligand 3): CytReg, ExTRI; PMID 20483755

Targets with no sign in the literature, counted as activated by default (50):
- AKT1 (AKT serine/threonine kinase 1): ExTRI; PMID 15502848
- CDK2 (cyclin dependent kinase 2): ExTRI; PMID 12732645
- CDK4 (cyclin dependent kinase 4): ExTRI; PMID 17728244
- CHUK (component of inhibitor of nuclear factor kappa B kinase complex): ExTRI; PMID 18068231
- CISH (cytokine inducible SH2 containing protein): ExTRI; PMID 16219795
- CREBBP (CREB binding lysine acetyltransferase): ExTRI; PMID 15355347, 18309294, 19349300
- CTNNB1 (catenin beta 1): ExTRI; PMID 21952047, 23532979
- CXCL1 (C-X-C motif chemokine ligand 1): GEREDB; PMID 16502342
- CXCL14 (C-X-C motif chemokine ligand 14): ExTRI; PMID 11991981, 9891032
- DDX3X (DEAD-box helicase 3 X-linked): ExTRI; PMID 24180280
- FGFR1 (fibroblast growth factor receptor 1): ExTRI; PMID 11278666
- IFNA16 (interferon alpha 16): ExTRI; PMID 12829834
- IFNA17 (interferon alpha 17): ExTRI; PMID 18539711
- IFNAR1 (interferon alpha and beta receptor subunit 1): ExTRI; PMID 22083261
- IKBKE (inhibitor of nuclear factor kappa B kinase subunit epsilon): ExTRI; PMID 20304918, 21182093
- IL12B (interleukin 12B): ExTRI; PMID 22610141
- IL12RB1 (interleukin 12 receptor subunit beta 1): ExTRI; PMID 15345588
- IL17A (interleukin 17A): ExTRI; PMID 23918362
- IL2RB (interleukin 2 receptor subunit beta): ExTRI; PMID 16219795
- IL37 (interleukin 37): ExTRI; PMID 22127978
- IL6 (interleukin 6): CytReg, SIGNOR; PMID 20483755, 27337441
- IRF1 (interferon regulatory factor 1): ExTRI; PMID 16824573
- IRF3 (interferon regulatory factor 3): ExTRI; PMID 17215286, 21225257, 22464952, 23671700, 24535579
- IRF5 (interferon regulatory factor 5): TRRUST; PMID 20483755
- IRF9 (interferon regulatory factor 9): ExTRI; PMID 23916490
- LGALS9 (galectin 9): GEREDB; PMID 17449641
- LITAF (lipopolysaccharide induced TNF factor): ExTRI; PMID 16186222
- MAP2K1 (mitogen-activated protein kinase kinase 1): ExTRI; PMID 18984593
- MAPK1 (mitogen-activated protein kinase 1): ExTRI; PMID 19779605
- NOTCH1 (notch receptor 1): ExTRI; PMID 16618808
- PI3 (peptidase inhibitor 3): ExTRI; PMID 15502848
- PML (PML nuclear body scaffold): ExTRI; PMID 18056437
- PPARG (peroxisome proliferator activated receptor gamma): GEREDB; PMID 20670634
- PRKCA (protein kinase C alpha): ExTRI; PMID 17296604
- SEC14L1 (SEC14 like lipid binding 1): ExTRI; PMID 23843640
- SH3PXD2A (SH3 and PX domains 2A): ExTRI; PMID 21795596
- SV2A (synaptic vesicle glycoprotein 2A): ExTRI; PMID 21182093
- TANK (TRAF family member associated NFKB activator): ExTRI; PMID 21138416
- TBK1 (TANK binding kinase 1): ExTRI; PMID 18636086, 20304918, 23843640
- TICAM1 (TIR domain containing adaptor molecule 1): ExTRI; PMID 21612158
- TLR3 (toll like receptor 3): TRRUST; PMID 22208359
- TLR4 (toll like receptor 4): TRRUST; PMID 22208359
- TLR9 (toll like receptor 9): ExTRI; PMID 18539711
- TNFRSF11A (TNF receptor superfamily member 11a): ExTRI; PMID 9707562
- TNFSF10 (TNF superfamily member 10): CytReg, ExTRI, NTNU curated; PMID 15994827
- TNPO1 (transportin 1): TRRUST; PMID 20483755
- TP53 (tumor protein p53): ExTRI; PMID 18056437
- TP63 (tumor protein p63): ExTRI; PMID 16618808
- TRIM63 (tripartite motif containing 63): ExTRI; PMID 23303785
- TSLP (thymic stromal lymphopoietin): ExTRI; PMID 23213237
